Data on one enzyme class from the literature (BRENDA)
Reaction: RH + I- + H2O2 + H+ = RI + 2 H2O

Reaction and mechanism:
- RH + I- + H2O2 + H+ = RI + 2 H2O (the catalytic cycle imposes changes in the coordination geometry of the vanadium to accommodate the peroxidovanadium(V) intermediate in an environment of as a distorted square pyramidal geometry. During the catalytic cycle, this intermediate converts to a trigonal bipyramidal intermediate before losing the halogen and forming a tetrahedral vanadium-protein intermediate. The catalysis is facilitated by a proton-relay system supplied by the second sphere coordination environment, and the changes in the coordination environment of the vanadium(V) making this process unique among protein catalyzed processes. The active site is very tightly regulated with only minor changes in the coordination geometry. The coordination geometry in the protein structures deviates from that found for both small molecules crystallized in the absence of protein and the reported functional small molecule model compounds. The catalytic mechanism for oxidation of organic substrates catalyzed by haloperoxidases does not change the oxidation state of the vanadium(V) although the vanadium is present as protein bound intermediate with a coordination number altering from four to six); Zobellia galactanivorans [McLauchlan 2018]

Natural substrates and products:
- RH + Br- + H2O2 + H+ -> RBr + 2 H2O; Zobellia galactanivorans, Zobellia galactanivorans CCUG 47099, Zobellia galactanivorans Dsij, Zobellia galactanivorans DSM 12802, Zobellia galactanivorans CIP 106680, Zobellia galactanivorans NCIMB 13871 [McLauchlan 2018]
- RH + I- + H2O2 + H+ -> RI + 2 H2O; Zobellia galactanivorans, Zobellia galactanivorans CCUG 47099, Zobellia galactanivorans Dsij, Zobellia galactanivorans DSM 12802, Zobellia galactanivorans CIP 106680, Zobellia galactanivorans NCIMB 13871 [McLauchlan 2018]

Substrates and products:
- enzyme shows strict specificity for iodide oxidation; Zobellia galactanivorans, Zobellia galactanivorans DSM 12802 [Fournier 2014]
- no monochlorodimedonebromination activity; Laminaria ochroleuca [Almeida 2001]
- the enzyme does not catalyze monochlorodimedone bromination; Laminaria digitata [Colin 2005]
- vanadium-dependent bromoperoxidases catalyze reactions involving peroxides and bromide or iodide ions; Zobellia galactanivorans, Zobellia galactanivorans CCUG 47099, Zobellia galactanivorans Dsij, Zobellia galactanivorans DSM 12802, Zobellia galactanivorans CIP 106680, Zobellia galactanivorans NCIMB 13871 [McLauchlan 2018]
- Br- + H2O2 + 1,1-dimethyl-4-chloro-3,5-cyclohexanedione -> ? (i.e. monochlorodimedone, about 5% of the iodoperoxidase activity, iodoperoxidase PcI); Pelvetia canaliculata [Almeida 2005]
- Br- + H2O2 + 1,1-dimethyl-4-chloro-3,5-cyclohexanedione -> ? (i.e. monochlorodimedone, about 5% of the iodoperoxidase activity, iodoperoxidase PcII); Pelvetia canaliculata [Almeida 2005]
- Br- + H2O2 + 1,1-dimethyl-4-chloro-3,5-cyclohexanedione -> ? (i.e. monochlorodimedone. Isoenzyme Lh2 shows 5% of the activity with iodide + H2O2, isoenzyme Lh1 is inactive); Laminaria hyperborea [Almeida 2001]
- I- + H2O2 -> triiodide (iodoperoxidase PcI show mainly iodoperoxidase activity, the specific activity of iodoperoxidase I is half of that of iodoperoxidase II); Pelvetia canaliculata [Almeida 2005]
- I- + H2O2 -> triiodide (iodoperoxidase PcII shows mainly iodoperoxidase activity, the specific activity of iodoperoxidase I is half of that of iodoperoxidase II); Pelvetia canaliculata [Almeida 2005]
- I- + H2O2 -> triiodide + ?; Laminaria hyperborea, Laminaria ochroleuca [Almeida 2001]
- RH + I- + H2O2 + H+ -> RI + H2O; Laminaria digitata [Colin 2005]
- thymol blue + 2 I- + 2 H+ + H2O2 -> diiodothymol blue + 2 H2O; Zobellia galactanivorans, Zobellia galactanivorans DSM 12802 [Fournier 2014]

Cofactors:
- vanadate cofactor; Zobellia galactanivorans [McLauchlan 2018]

Metals and ions:
- vanadate (essential for catalytic activity, iodoperoxidases PcI); Pelvetia canaliculata [Almeida 2005]
- vanadate (essential for catalytic activity, iodoperoxidases PcII); Pelvetia canaliculata [Almeida 2005]
- Vanadium (enzyme contains vanadium); Laminaria ochroleuca [Almeida 2001]
- Vanadium (required vanadium as a transition metal ion that readily converts among oxidations states has the potential to support catalytic processes through oxidation/reduction chemistry as well as hydrolytic chemistry. Coordination chemistry of the vanadium(V) center in the different vanadium-haloperoxidases, overview); Zobellia galactanivorans [McLauchlan 2018]
- Vanadium (the enzyme contains vanadium); Laminaria hyperborea [Almeida 2001]

Inhibitors (-):
- Br- (competitive versus I-); Laminaria digitata [Colin 2005]
- I- (iodoperoxidases PcII); Pelvetia canaliculata [Almeida 2005]

Ki:
- 0.06 mM for I- (iodoperoxidases PcII); Pelvetia canaliculata [Almeida 2005]
- 127 mM for I-; Pelvetia canaliculata [Almeida 2005]

KM:
- 0.02 mM for thymol blue (mutant H360A, pH 7.2, 20°C); Zobellia galactanivorans [Fournier 2014]
- 0.03 mM for thymol blue (mutant D322Y, pH 7.2, 20°C); Zobellia galactanivorans [Fournier 2014]
- 0.05 mM for thymol blue (mutant H360S, pH 7.2, 20°C); Zobellia galactanivorans [Fournier 2014]
- 0.11 mM for H2O2 (iodoperoxidases PcI); Pelvetia canaliculata [Almeida 2005]
- 0.12 mM for H2O2 (pH 6.7, isoenzyme Ls1); Laminaria ochroleuca [Almeida 2001]
- 0.137 mM for H2O2 (pH 6.7, isoenzyme Ls2); Laminaria ochroleuca [Almeida 2001]
- 0.166 mM for H2O2 (pH 6.7, isoenzyme Lh1); Laminaria hyperborea [Almeida 2001]
- 0.173 mM for H2O2 (pH 6.7, isoenzyme Lh2); Laminaria hyperborea [Almeida 2001]
- 0.19 mM for thymol blue (mutant S358A, pH 7.2, 20°C); Zobellia galactanivorans [Fournier 2014]
- 0.2 mM for H2O2 (iodoperoxidases PcII); Pelvetia canaliculata [Almeida 2005]
- 0.217 mM for H2O2 (pH 6.1, isoenzyme Lh2); Laminaria hyperborea [Almeida 2001]
- 0.22 mM for thymol blue (wild-type, pH 7.2, 20°C); Zobellia galactanivorans [Fournier 2014]
- 0.243 mM for H2O2 (pH 6.1, isoenzyme Ls1); Laminaria ochroleuca [Almeida 2001]
- 0.273 mM for H2O2 (pH 6.1, isoenzyme Ls2); Laminaria ochroleuca [Almeida 2001]
- 0.275 mM for H2O2 (pH 6.1, isoenzyme Lh1); Laminaria hyperborea [Almeida 2001]
- 0.285 mM for H2O2 (pH 5.5, isoenzyme Lh2); Laminaria hyperborea [Almeida 2001]
- 0.333 mM for H2O2 (pH 5.5, isoenzyme Ls2); Laminaria ochroleuca [Almeida 2001]
- 0.334 mM for H2O2 (pH 5.5, isoenzyme Lh1); Laminaria hyperborea [Almeida 2001]
- 0.376 mM for H2O2 (pH 5.5, isoenzyme Ls1); Laminaria ochroleuca [Almeida 2001]
- 0.39 mM for thymol blue (mutant W321R, pH 7.2, 20°C); Zobellia galactanivorans [Fournier 2014]
- 0.44 mM for thymol blue (mutant Y263A, pH 7.2, 20°C); Zobellia galactanivorans [Fournier 2014]
- 0.79 mM for thymol blue (mutant Y263F, pH 7.2, 20°C); Zobellia galactanivorans [Fournier 2014]
- 0.91 mM for thymol blue (mutant C320S, pH 7.2, 20°C); Zobellia galactanivorans [Fournier 2014]
- 1.3 mM for I- (pH 5.5, isoenzyme Ls1); Laminaria ochroleuca [Almeida 2001]
- 1.38 mM for thymol blue (mutant D322L, pH 7.2, 20°C); Zobellia galactanivorans [Fournier 2014]
- 1.58 mM for thymol blue (mutant Y263S, pH 7.2, 20°C); Zobellia galactanivorans [Fournier 2014]
- 1.9 mM for I- (pH 5.5, isoenzyme Lh1); Laminaria hyperborea [Almeida 2001]
- 1.9 mM for I- (pH 5.5, isoenzyme Ls2); Laminaria ochroleuca [Almeida 2001]
- 2.1 mM for I- (iodoperoxidases PcI); Pelvetia canaliculata [Almeida 2005]
- 2.3 mM for I- (pH 5.5, isoenzyme Lh2); Laminaria hyperborea [Almeida 2001]
- 2.4 mM for I- (iodoperoxidases PcII); Pelvetia canaliculata [Almeida 2005]
- 2.5 mM for I- (pH 6.2); Laminaria digitata [Colin 2005]
- 2.63 mM for thymol blue (mutant F353H, pH 7.2, 20°C); Zobellia galactanivorans [Fournier 2014]
- 2.7 mM for I- (pH 6.1, isoenzyme Ls2); Laminaria ochroleuca [Almeida 2001]
- 3.4 mM for I- (pH 6.1, isoenzyme Lh1); Laminaria hyperborea [Almeida 2001]
- 3.4 mM for I- (pH 6.1, isoenzyme Ls1); Laminaria ochroleuca [Almeida 2001]
- 3.45 mM for thymol blue (mutant R410A, pH 7.2, 20°C); Zobellia galactanivorans [Fournier 2014]
- 3.5 mM for I- (pH 6.7, isoenzyme Lh1); Laminaria hyperborea [Almeida 2001]
- 3.7 mM for I- (pH 6.7, isoenzyme Ls1); Laminaria ochroleuca [Almeida 2001]
- 3.8 mM for I- (pH 6.1, isoenzyme Lh2); Laminaria hyperborea [Almeida 2001]
- 3.8 mM for I- (pH 6.7, isoenzyme Lh2); Laminaria hyperborea [Almeida 2001]
- 4.3 mM for I- (pH 6.7, isoenzyme Ls2); Laminaria ochroleuca [Almeida 2001]

kcat:
- 0.0007 s-1 for thymol blue (mutant D322Y, pH 7.2, 20°C); Zobellia galactanivorans [Fournier 2014]
- 0.002 s-1 for thymol blue (mutant H360S, pH 7.2, 20°C); Zobellia galactanivorans [Fournier 2014]
- 0.01 s-1 for thymol blue (mutant H360A, pH 7.2, 20°C); Zobellia galactanivorans [Fournier 2014]
- 0.03 s-1 for thymol blue (mutant R410A, pH 7.2, 20°C); Zobellia galactanivorans [Fournier 2014]
- 1.78 s-1 for thymol blue (mutant W321R, pH 7.2, 20°C); Zobellia galactanivorans [Fournier 2014]
- 1.98 s-1 for thymol blue (wild-type, pH 7.2, 20°C); Zobellia galactanivorans [Fournier 2014]
- 13.97 s-1 for thymol blue (mutant Y263S, pH 7.2, 20°C); Zobellia galactanivorans [Fournier 2014]
- 2.19 s-1 for thymol blue (mutant S358A, pH 7.2, 20°C); Zobellia galactanivorans [Fournier 2014]
- 2.67 s-1 for thymol blue (mutant Y263F, pH 7.2, 20°C); Zobellia galactanivorans [Fournier 2014]
- 2.76 s-1 for thymol blue (mutant C320S, pH 7.2, 20°C); Zobellia galactanivorans [Fournier 2014]
- 3.53 s-1 for thymol blue (mutant Y263A, pH 7.2, 20°C); Zobellia galactanivorans [Fournier 2014]
- 3.86 s-1 for thymol blue (mutant D322L, pH 7.2, 20°C); Zobellia galactanivorans [Fournier 2014]
- 462 s-1 for I- (pH 6.2); Laminaria digitata [Colin 2005]
- 53.27 s-1 for thymol blue (mutant F353H, pH 7.2, 20°C); Zobellia galactanivorans [Fournier 2014]

kcat/KM:
- 0.01 mM-1 s-1 for thymol blue (mutant R410A, pH 7.2, 20°C); Zobellia galactanivorans [Fournier 2014]
- 0.02 mM-1 s-1 for thymol blue (mutant D322Y, pH 7.2, 20°C); Zobellia galactanivorans [Fournier 2014]
- 0.04 mM-1 s-1 for thymol blue (mutant H360S, pH 7.2, 20°C); Zobellia galactanivorans [Fournier 2014]
- 0.5 mM-1 s-1 for thymol blue (mutant H360A, pH 7.2, 20°C); Zobellia galactanivorans [Fournier 2014]
- 11.53 mM-1 s-1 for thymol blue (mutant S358A, pH 7.2, 20°C); Zobellia galactanivorans [Fournier 2014]
- 2.8 mM-1 s-1 for thymol blue (mutant D322L, pH 7.2, 20°C); Zobellia galactanivorans [Fournier 2014]
- 20.25 mM-1 s-1 for thymol blue (mutant F353H, pH 7.2, 20°C); Zobellia galactanivorans [Fournier 2014]
- 3.03 mM-1 s-1 for thymol blue (mutant C320S, pH 7.2, 20°C); Zobellia galactanivorans [Fournier 2014]
- 3.38 mM-1 s-1 for thymol blue (mutant Y263F, pH 7.2, 20°C); Zobellia galactanivorans [Fournier 2014]
- 4.56 mM-1 s-1 for thymol blue (mutant W321R, pH 7.2, 20°C); Zobellia galactanivorans [Fournier 2014]
- 8.02 mM-1 s-1 for thymol blue (mutant Y263A, pH 7.2, 20°C); Zobellia galactanivorans [Fournier 2014]
- 8.84 mM-1 s-1 for thymol blue (mutant Y263S, pH 7.2, 20°C); Zobellia galactanivorans [Fournier 2014]
- 9 mM-1 s-1 for thymol blue (wild-type, pH 7.2, 20°C); Zobellia galactanivorans [Fournier 2014]

Function:
- structure of bound peroxidovanadium(V) in the active site of the vanadium-containing haloperoxidases, overview; Zobellia galactanivorans [McLauchlan 2018]
- evolution (vanadium-dependent haloperoxidases (VPXOs) are a class of enzymes that catalyze selective oxidation reactions for which vanadium is an essential cofactor converting halides to form halogenated organic products and water. These enzymes include chloroperoxidase and bromoperoxidase, which have very different protein sequences and sizes, but regardless the coordination environment of the active sites is constant. Coordination chemistry of the vanadium(V) center in the different vanadium-haloperoxidases, overview); Zobellia galactanivorans [McLauchlan 2018]
- physiological function (vanadium-dependent bromoperoxidases catalyze reactions involving peroxides and bromide or iodide ions); Zobellia galactanivorans [McLauchlan 2018]

Source tissue:
- sporophyte; Laminaria digitata [Colin 2005]

Post-translational modification:
- glycoprotein (iodoperoxidases PcI and iodoperoxidase PcII differ in their binding to ConA-Sepharose, which implies a different glycosylation pattern); Pelvetia canaliculata [Almeida 2005]

Variants:
- C320S (34% of wild-type activity); Zobellia galactanivorans [Fournier 2014]
- D322L (31% of wild-type activity); Zobellia galactanivorans [Fournier 2014]
- D322Y (0.3% of wild-type activity); Zobellia galactanivorans [Fournier 2014]
- F353H (225% of wild-type activity); Zobellia galactanivorans [Fournier 2014]
- H360A (6% of wild-type activity); Zobellia galactanivorans [Fournier 2014]
- H360S (0.4% of wild-type activity); Zobellia galactanivorans [Fournier 2014]
- R410A (0.1% of wild-type activity); Zobellia galactanivorans [Fournier 2014]
- S358A (128% of wild-type activity); Zobellia galactanivorans [Fournier 2014]
- W321R (51% of wild-type activity); Zobellia galactanivorans [Fournier 2014]
- Y263A (89% of wild-type activity); Zobellia galactanivorans [Fournier 2014]
- Y263F (38% of wild-type activity); Zobellia galactanivorans [Fournier 2014]
- Y263S (98% of wild-type activity); Zobellia galactanivorans [Fournier 2014]

Subunits:
- x * 65000, SDS-PAGE; Laminaria ochroleuca [Almeida 2001]
- x * 66000, iodoperoxidases PcI, SDS-PAGE; Pelvetia canaliculata [Almeida 2005]
- x * 67000, SDS-PAGE; Laminaria hyperborea, Laminaria ochroleuca [Almeida 2001]

Molecular weight:
- 166000 Da (iodoperoxidases PcI, gel filtration); Pelvetia canaliculata [Almeida 2005]
- 65000 Da (x * 65000, SDS-PAGE); Laminaria ochroleuca [Almeida 2001]
- 66000 Da (x * 66000, iodoperoxidases PcI, SDS-PAGE); Pelvetia canaliculata [Almeida 2005]
- 67000 Da (x * 67000, SDS-PAGE); Laminaria hyperborea, Laminaria ochroleuca [Almeida 2001]

pH optimum:
- 6 (iodoperoxidases PcI); Pelvetia canaliculata [Almeida 2005]
- 6.5 (iodoperoxidases PcII); Pelvetia canaliculata [Almeida 2005]

Temperature optimum:
- 40 °C (isoenzyme Ls1); Laminaria ochroleuca [Almeida 2001]

Thermal stability:
- 30-50 °C (stable); Laminaria hyperborea, Laminaria ochroleuca [Almeida 2001]
- 40 °C (1 h, stable, iodoperoxidases PcI); Pelvetia canaliculata [Almeida 2005]
- 40 °C (1 h, stable, iodoperoxidases PcII); Pelvetia canaliculata [Almeida 2005]
- 50 °C (1 h, about 25% loss of activity, iodoperoxidases PcII); Pelvetia canaliculata [Almeida 2005]
- 60 °C (1 h, about 50% loss of activity, iodoperoxidases PcII); Pelvetia canaliculata [Almeida 2005]
- 60 °C (1 h, more than 90% loss of activity, iodoperoxidases PcI); Pelvetia canaliculata [Almeida 2005]
- 70 °C (1 h, about 60% loss of activity, iodoperoxidase PcII); Pelvetia canaliculata [Almeida 2005]
- 70 °C (1 h, complete inactivation, iodoperoxidases PcI); Pelvetia canaliculata [Almeida 2005]

Stability:
- by extensive dialysis with citrate-phosphate buffer in the presence of EDTA the enzyme is inactivated due to removal of the prosthetic group; Laminaria hyperborea [Almeida 2001]
- by extensive dialysis with citratephosphate buffer in the presence of EDTA the enzyme is inactivated due to removal of the prosthetic group; Laminaria ochroleuca [Almeida 2001]
- iodoperoxidase PcI is inactivated by extensive diafiltration using a Centricon-30 (Amicon) device against 100 mM citrate/phosphate pH 3.8 buffer in the presence of 1 mM EDTA, followed by a second diafiltration with 50 mM Tris-HCl (pH 9.0), reactivation by vanadium, iodoperoxidase PcI; Pelvetia canaliculata [Almeida 2005]
- iodoperoxidase PcII is inactivated by extensive diafiltration using a Centricon-30 (Amicon) device against 100 mM citrate/phosphate pH 3.8 buffer in the presence of 1 mM EDTA, followed by a second diafiltration with 50 mM Tris-HCl (pH 9.0), reactivation by vanadium, iodoperoxidase PcI; Pelvetia canaliculata [Almeida 2005]

Organic solvents:
- 1-propanol (50% v/v, 30 day incubation, about 70% loss of activity of isoenzyme Lh2); Laminaria hyperborea [Almeida 2001]
- 1-propanol (50% v/v, 30 day incubation, more than 95% loss of activity of isoenzyme Ls1, about 75% loss of activity of isoenzyme Ls2); Laminaria ochroleuca [Almeida 2001]
- Acetone (50% v/v, 30 day incubation, about 80% loss of activity of isoenzyme Lh2); Laminaria hyperborea [Almeida 2001]
- Acetone (50% v/v, 30 day incubation, more than 90% loss of activity of isoenzyme Ls1 and Ls2); Laminaria ochroleuca [Almeida 2001]
- Ethanol (50% v/v, 30 day incubation, about 90% loss of activity of isoenzyme Lh2); Laminaria hyperborea [Almeida 2001]
- Ethanol (50% v/v, 30 day incubation, more than 90% loss of activity of isoenzyme Ls1 and Ls2); Laminaria ochroleuca [Almeida 2001]
- Methanol (50% v/v, 30 day incubation, about 70% loss of activity of isoenzyme Lh2); Laminaria hyperborea [Almeida 2001]
- Methanol (50% v/v, 30 day incubation, more than 90% loss of activity of isoenzyme Ls1 and Ls2); Laminaria ochroleuca [Almeida 2001]

Crystal structure:
- to 1.8 A resolution, revealing a monomeric structure mainly folded into alpha-helices. The vanadate binding site is strictly conserved with the fungal VCPO active site. Specific amino acids and the associated hydrogen bonding network around the vanadate center are essential for the catalytic properties and also the iodide specificity; Zobellia galactanivorans [Fournier 2014]

Cloning:
- expression in Escherichia coli; Zobellia galactanivorans [Fournier 2014]

Purification:
- iodoperoxidases PcI; Pelvetia canaliculata [Almeida 2005]
- iodoperoxidases PcII; Pelvetia canaliculata [Almeida 2005]
- purification of enzyme from seaweeds, overview [Wever 2018]

Application:
- analysis (for iodoperoxidase activity measurement, the triiodide assay should only be used for qualitative applications. A quantitative spectrophotometric assay is based on the iodination of thymol blue but can only be used in the pH range 7-8) [Wever 2018]
- analysis (to detect activity on polyacrylamide gels or in cross sections of algal part, o-dianisidine may be used. The probes are first incubated in a buffered solution containing 100 mM KBr or 100 mM KI, and 10 mM o-dianisidine, and the staining is started by addition of 2 mM H2O2. The formed HOBr or HOI will oxidize the organic dye resulting in polymerization and formation of a brown precipitate) [Wever 2018]

Enzyme: EC 1.11.1.B6: iodide peroxidase (vanadium-containing).
Class: Oxidoreductases > Acting on a peroxide as acceptor > Peroxidases
Synonyms: iodoperoxidases PcI, iodoperoxidases PcII, vanadium-dependent iodoperoxidase, vIPO, zobellia_1262
Protein:
- Laminaria digitata, Pelvetia canaliculata, Laminaria hyperborea, Laminaria ochroleuca [Colin 2005, Almeida 2005, Almeida 2001]
- vanadium-dependent haloperoxidases in seaweeds, cyanobacteria, fungi, and phytoplankton [Wever 2018]
- zobellia_1262 (G0LAH5); Zobellia galactanivorans, Zobellia galactanivorans DSM 12802, Zobellia galactanivorans CCUG 47099, Zobellia galactanivorans CIP 106680, Zobellia galactanivorans Dsij, Zobellia galactanivorans NCIMB 13871 [Fournier 2014, McLauchlan 2018]
Names used:
- iodooperoxidase; Zobellia galactanivorans [McLauchlan 2018]
- iodoperoxidases PcI; Pelvetia canaliculata [Almeida 2005]
- iodoperoxidases PcII; Pelvetia canaliculata [Almeida 2005]
- V-containing-haloperoxidase; Zobellia galactanivorans [McLauchlan 2018]
- vanadium-dependent haloperoxidase; Zobellia galactanivorans [McLauchlan 2018]
- vanadium-dependent iodoperoxidase; Laminaria digitata, Zobellia galactanivorans [Colin 2005, McLauchlan 2018]
- vIPO; Laminaria digitata [Colin 2005]
- zobellia_1262; Zobellia galactanivorans [Fournier 2014, McLauchlan 2018]

References:
[Colin 2005] Colin, C.; Leblanc, C.; Michel, G.; Wagner, E.; Leize-Wagner, E.; van Dorsselaer, A.; Potin, P. Vanadium-dependent iodoperoxidases in Laminaria digitata, a novel biochemical function diverging from brown algal bromoperoxidases (2005), J. Biol. Inorg. Chem., 10, 156-166.
[Almeida 2005] Almeida, M.G.; Humanes, M.; Melo, R.; Silva, J.A.; da Silva,J.J.; Wever, R. Purification and characterisation of vanadium haloperoxidases from the brown alga Pelvetia canaliculata (2005), Phytochemistry, 54, 5-11.
[Almeida 2001] Almeida, M.; Filipe, S.; Humanes, M.; Maia, M.F.; Melo, R.; Severino, N.; da Silva, J.A.; Frausto da Silva, J.J.; Wever, R. Vanadium haloperoxidases from brown algae of the Laminariaceae family (2001), Phytochemistry, 57, 633-642.
[Fournier 2014] Fournier, J.B.; Rebuffet, E.; Delage, L.; Grijol, R.; Meslet-Cladiere, L.; Rzonca, J.; Potin, P.; Michel, G.; Czjzek, M.; Leblanc, C. The vanadium iodoperoxidase from the marine flavobacteriaceae species Zobellia galactanivorans reveals novel molecular and evolutionary features of halide specificity in the vanadium haloperoxidase enzyme family (2014), Appl. Environ. Microbiol., 80, 7561-7573 .
[McLauchlan 2018] McLauchlan, C.C.; Murakami, H.A.; Wallace, C.A.; Crans, D.C. Coordination environment changes of the vanadium in vanadium-dependent haloperoxidase enzymes (2018), J. Inorg. Biochem., 186, 267-279 .
[Wever 2018] Wever, R.; Krenn, B.; Renirie, R. Marine vanadium-dependent haloperoxidases, their isolation, characterization, and application (2018), Methods Enzymol., 605, 141-201 .